Curated chemical-gene interactions, Comparative Toxicogenomics Database
Organism: Gallus gallus

The compound binds to protein:
- TYMS (PMID 16619043)

Interactions in context:
- CHEK1 protein affects the susceptibility to the compound (PMID 16619043)
- the compound results in increased phosphorylation of and results in increased activity of CHEK1 protein (PMID 16619043)

Compound: Fluorouracil (MeSH D005472)
